Organism: Escherichia coli O6:K15:H31 (strain 536 / UPEC)

Member: 8-amino-7-oxononanoate synthase, gene bioF (ECP_0790), UniProt Q0TJS2, EC 2.3.1.47
  6-carboxyhexanoyl-[ACP] + L-alanine + H(+) = (8S)-8-amino-7-oxononanoate + holo-[ACP] + CO2 [RHEA:42288]
  Cofactors: pyridoxal 5'-phosphate
  Function: Catalyzes the decarboxylative condensation of pimeloyl-[acyl-carrier protein] and L-alanine to produce 8-amino-7-oxononanoate (AON), [acyl-carrier protein], and carbon dioxide.
  Evidence for the pathway: by sequence model
Member: Pimeloyl-[acyl-carrier protein] methyl ester esterase, gene bioH (ECP_3498), UniProt Q0TC55, EC 3.1.1.85
  6-carboxyhexanoyl-[ACP] methyl ester + H2O = 6-carboxyhexanoyl-[ACP] + methanol + H(+) [RHEA:42700]
  Location: Cytoplasm
  Evidence for the pathway: by sequence model

Sub-pathway: biotin from 7,8-diaminononanoate
Step 2 of 2: Biotin synthase, gene bioB (ECP_0789), UniProt Q0TJS3, EC 2.8.1.6
  (4R,5S)-dethiobiotin + (sulfur carrier)-SH + 2 reduced [2Fe-2S]-[ferredoxin] + 2 S-adenosyl-L-methionine = (sulfur carrier)-H + biotin + 2 5'-deoxyadenosine + 2 L-methionine + 2 oxidized [2Fe-2S]-[ferredoxin] [RHEA:22060]
  Cofactors: [4Fe-4S] cluster, [2Fe-2S] cluster
  Function: Catalyzes the conversion of dethiobiotin (DTB) to biotin by the insertion of a sulfur atom into dethiobiotin via a radical-based mechanism.
  Evidence for the pathway: by sequence model

Pathway: biotin biosynthesis (cofactor biosynthesis) in Escherichia coli O6:K15:H31 (strain 536 / UPEC).
